RCI37 (SGD:S000001339)
GO-CAM causal activity model. Organism: Saccharomyces cerevisiae S288C.

Annotated activities:
- RCI37 has no recorded biological process [no data found: GO_REF:0000015]
- RCI37 has no recorded molecular function [no data found: GO_REF:0000015]
Other statements:
- RCI37 (located in mitochondrion) [high throughput direct assay: PMID 16823961]